phenylglucuronide
Rattus norvegicus, Comparative Toxicogenomics Database, MeSH C025298

Effects on cell and tissue processes:
- [Plant Extracts affects metabolic process] which results in increased abundance of phenylglucuronide, in Serum (PMID 34089294)
